Organism: Bos taurus
Type: enzyme
General function: Involved in calcium ion binding
Specific function: F-actin cross-linking protein which is thought to anchor actin to a variety of intracellular structures. This is a bundling protein. Probably involved in vesicular trafficking via its association with the CART complex. The CART complex is necessary for efficient transferrin receptor recycling but not for EGFR degradation. Involved in tight junction assembly in epithelial cells probably through interaction with MICALL2. Links MICALL2 to the actin cytoskeleton and recruits it to the tight junctions. May also function as a transcriptional coactivator, stimulating transcription mediated by the nuclear hormone receptors PPARG and RARA.

Associated metabolites
Calcium

Protein: Alpha-actinin-4 (gene ACTN4, UniProt A5D7D1, BMDBP02725)